Activation of the smoothened signaling pathway by DHH, which relieves SMO inhibition by PTCH1 (Human).
GO-CAM causal activity model. Organism: Homo sapiens.
Gene products: DHH, GNAI1, PTCH1, SMO

Activities:
1. morphogen activity, enabled by DHH [sequence similarity: GO_REF:0000024]
   occurs in: extracellular region [GO_REF:0000024]
   part of: smoothened signaling pathway [PMID 33063110]
   directly negatively regulates (-) step 2 (PTCH1 intramembrane lipid carrier activity) [direct assay: PMID 29995851]
2. intramembrane lipid carrier activity, enabled by PTCH1 [direct assay: PMID 37611095]
   cholesterol (located in external side of plasma membrane) => cholesterol (located in cytoplasmic side of plasma membrane) [PMID 37611095]
   occurs in: non-motile cilium membrane [GO_REF:0000024]
   part of: negative regulation of smoothened signaling pathway [PMID 37611095]
   removes input for (-) step 3 (SMO G protein-coupled receptor activity) [direct assay: PMID 37611095]
3. G protein-coupled receptor activity, enabled by SMO [direct assay: PMID 31168089]
   input: GNAI1 [PMID 31168089]
   occurs in: non-motile cilium membrane [PMID 22072986]
   part of: smoothened signaling pathway [PMID 31168089]
   small-molecule activator (+): cholesterol (located in external side of plasma membrane)
   directly positively regulates (+) step 4 (GNAI1 G protein activity) [direct assay: PMID 31168089]
4. G protein activity, enabled by GNAI1 [direct assay: PMID 33762731]
   occurs in: cytoplasmic side of plasma membrane [PMID 12135370]
   part of: adenylate cyclase-inhibiting G protein-coupled receptor signaling pathway [PMID 34239069]
Other statements:
- external side of plasma membrane